iECED1_1282: Citric Acid Cycle
Organism: Escherichia coli ED1a
14 reactions and 20 genes.

- Fumarate + H2O <-> L-Malate in the cytosol. Fumarase (EC 4.2.1.2), encoded by fumA or fumC. Rhea 12463, 12461; KEGG R01082; MetaNetX MNXR99705.
- L-Malate + Nicotinamide adenine dinucleotide <-> H+ + Nicotinamide adenine dinucleotide - reduced + Oxaloacetate in the cytosol. Malate dehydrogenase (EC 1.1.1.37, 1.1.1.299), encoded by mdh. Rhea 21432, 21433; KEGG R00342; MetaNetX MNXR101439.
- Acetyl-CoA + H2O + Oxaloacetate -> Citrate + Coenzyme A + H+ in the cytosol. Citrate synthase (EC 2.3.3.16, 2.3.3.1, 2.3.3.3), encoded by gltA. Rhea 16847, 16846; KEGG R00351; MetaNetX MNXR96920.
- Citrate <-> Cis-Aconitate + H2O in the cytosol. Aconitase (half-reaction A, Citrate hydro-lyase) (EC 4.2.1.3), encoded by acnB. Rhea 10230, 10229; KEGG R01325; MetaNetX MNXR95386.
- Cis-Aconitate + H2O <-> Isocitrate in the cytosol. Aconitase (half-reaction B, Isocitrate hydro-lyase) (EC 4.2.1.3), encoded by acnB. Rhea 22145, 22144; KEGG R01900; MetaNetX MNXR95387.
- Isocitrate + Nicotinamide adenine dinucleotide phosphate <-> 2-Oxoglutarate + CO2 + Nicotinamide adenine dinucleotide phosphate - reduced in the cytosol. Isocitrate dehydrogenase (NADP) (EC 1.1.1.42), encoded by icd. Rhea 19629, 19630; KEGG R00267; MetaNetX MNXR100781.
- 2-Oxoglutarate + Coenzyme A + Nicotinamide adenine dinucleotide -> CO2 + Nicotinamide adenine dinucleotide - reduced + Succinyl-CoA in the cytosol. 2-Oxogluterate dehydrogenase (EC 1.2.1.52, 2.3.1.61, 1.8.1.4, 1.2.4.2), encoded by lpd and sucA and sucB. Rhea 27789, 27788; KEGG R08549; MetaNetX MNXR95655.
- ATP + Coenzyme A + Succinate <-> ADP + Phosphate + Succinyl-CoA in the cytosol. Succinyl-CoA synthetase (ADP-forming) (EC 6.2.1.5), encoded by sucC and sucD. Rhea 17664, 17663; KEGG R00405; MetaNetX MNXR104635.
- Citrate -> Acetate + Oxaloacetate in the cytosol. Citrate lyase (EC 4.1.3.6), encoded by (citF and citE and citD) and citX. Rhea 10763, 10762; KEGG R00362; MetaNetX MNXR96731.
- L-Malate + O2 <-> Hydrogen peroxide + Oxaloacetate in the cytosol. Malate oxidase (EC 1.1.5.4), no gene assigned. Rhea 10513, 10512; KEGG R00360; MetaNetX MNXR101715.
- L-Malate + Ubiquinone-8 -> Oxaloacetate + Ubiquinol-8 in the cytosol. Malate dehydrogenase (ubiquinone 8 as acceptor), encoded by mqo. Rhea 29084, 29086; MetaNetX MNXR101440.
- L-Malate + Menaquinone 8 -> Menaquinol 8 + Oxaloacetate in the cytosol. Malate dehydrogenase (menaquinone 8 as acceptor), encoded by mqo. Rhea 29090, 29089; MetaNetX MNXR101441.
- Fumarate + Menaquinol 8 -> Menaquinone 8 + Succinate in the cytosol. Fumarate reductase, encoded by frdD and frdC and frdB and frdA. Rhea 29216, 29215; MetaNetX MNXR99637.
- 2-Demethylmenaquinol 8 + Fumarate -> 2-Demethylmenaquinone 8 + Succinate in the cytosol. Fumarate reductase (EC 1.3.99.1), encoded by frdD and frdC and frdB and frdA. MetaNetX MNXR99639.